Pathway figure: HSP27 Attenuates cGAS-Mediated IFNB Signaling through Ubiquitination of cGAS and Promotes PRV Infection
Paper: HSP27 Attenuates cGAS-Mediated IFN-β Signaling through Ubiquitination of cGAS and Promotes PRV Infection. Xiangrong Li, et al. Viruses. 2022 Sep;14(9):1851. PMC9502172, F8
Text mining of the figure suggests these Homo sapiens genes: CGAS, TBK1, IRF3
Text mining of the figure suggests these Mus musculus genes: Cgas, Tbk1, Irf3

Caption: Schematic model of HSP27 negatively regulating cGAS-STING-mediated IFN-β expression upon PRV proliferation. cGAS recognizes the dsDNA of PRV and then activates cGAS-STING-mediated IFN-β signaling pathway. HSP27 directly binds to cGAS, promotes cGAS degradation through ubiquitination, attenuates cGAS-STING axis signaling transduction, and inhibits IRF3 phosphorylation and IFN-β expression, thereby promoting PRV infection.
